MNXR199936: reaction in the MetaNetX namespace

Reaction: 2-oxoglutarate (MNXM1368744) + demethoxysulfazecin (MNXM1559842) + O2 (MNXM735438) = CO2 (MNXM13) + demethylsulfazecin (MNXM1559841) + succinate (MNXM25)
Mass and charge balanced.
EC numbers: 1.14.11.M37

The same reaction in each source database:
- MetaCyc RXN-23278: demethoxysulfazecin + dioxygen + 2-oxoglutarate => demethylsulfazecin + succinate + CO2
